One subsystem of iEC55989_1330, a genome-scale metabolic model of Escherichia coli 55989: 1 reaction.

reaction | equation | compartment | EC | gene rule | PMID
Urocanase | H2O + Urocanate => 4-Imidazolone-5-propanoate | cytosol | 4.2.1.49 | - | - Closed in the default model.

Subsystem: Histidine metabolism